Complex: IRS4-MTNR1B complex
Species: Homo sapiens
Database: CORUM
Functions: G protein-coupled receptor signaling pathway
Cell line: HEK 293 cells
Purification: tandem affinity purification
Reference: PMID 17215244

Subunits (2):
- IRS4 (insulin receptor substrate 4): Insulin receptor substrate 4
- MTNR1B (melatonin receptor 1B): Melatonin receptor type 1B
